Organism: Homo sapiens
Source: OmniPath curated transcription factor targets

Targets, with the resources that list them (10):
- ASPM (assembly factor for spindle microtubules): CollecTRI, DoRothEA, TRRUST; PMID 16809635
- CETN2 (centrin 2): CollecTRI, SIGNOR; PMID 23822649
- DNAH11 (dynein axonemal heavy chain 11): CollecTRI, SIGNOR; PMID 23822649
- DNAI1 (dynein axonemal intermediate chain 1): CollecTRI, SIGNOR; PMID 23822649
- DNALI1 (dynein axonemal light intermediate chain 1): CollecTRI, SIGNOR; PMID 23822649
- EFHC1 (EF-hand domain containing 1): CollecTRI, SIGNOR; PMID 23822649
- SPAG6 (sperm associated antigen 6): CollecTRI, ExTRI, NTNU.Curated, SIGNOR; PMID 20668334, 23822649
- TEKT1 (tektin 1): CollecTRI, SIGNOR; PMID 23822649
- TEKT2 (tektin 2): CollecTRI, SIGNOR; PMID 23822649
- TUBA1A (tubulin alpha 1a): CollecTRI, SIGNOR; PMID 23822649

Transcription factor: FOXJ1 (forkhead box J1)
